Pathway figure: Influence of OdDHL on the immune system
Paper: The Pseudomonas aeruginosa Quorum-Sensing Signal Molecule N-(3-Oxododecanoyl)-l-Homoserine Lactone Has Immunomodulatory Activity. Gary Telford, et al. Infect Immun. 1998 Jan;66(1):36-42. PMC107855, F7

Caption: Influence of OdDHL on the immune system. The mammalian T-helper (Th) cell response can be subdivided into two distinct arms, Th-1 and Th-2; the development of T cells along these distinct lineages is stimulus dependent and results in the release of cytokines characteristic of each lineage. (a) bacterial pathogens induce a Th-1 response, characterized by the secretion of IL-12 and gamma interferon. This developmental pathway results in the generation of activated macrophage populations, which are bactericidal and proinflammatory. (b) TNF-α is a key player in the establishment of this inflammatory process. It causes neutrophil activation, adhesion and extravasation, and the secretion of further inflammatory cytokines and chemokines (IL-6 and IL-8). Conversely, environmental allergens and helminth parasites induce a Th-1 contrasuppressive Th-2 response, characterized by the secretion of IL-4, IL-5, and IL-13, which induce a state of immediate hypersensitivity. Given the demarcation of these developmental pathways into antibacterial and anthelminthic, it would be of evolutionary advantage to bacterial pathogens to suppress the Th-1 response. This would in turn be supportive of the Th-2 response. It can be envisaged that OdDHL, by influencing both T-cell and macrophage functions at the points indicated in panel a, modulates host inflammatory responses to a degree which may promote the growth and survival of the pathogen. Compounds with this type of immunological activity could have applications in disease states, such as toxic shock syndrome and cerebral malaria, which have a significant TNF-α component.
